RHEA:45852: Co(II)-factor III + S-adenosyl-L-methionine + H(+) = Co(II)-factor IV + S-adenosyl-L-homocysteine

Left side:
- Co(II)-factor III [cobalt(II)-factor III(8−)]: CHEBI:73299; formula C43H38CoN4O16, charge -8; SMILES CC1=C2[N+]3=C(C=C4N5C(=CC6=[N+]7C(=Cc8c(CCC(=O)[O-])c(CC(=O)[O-])c1n8[Co-2]573)C(CCC(=O)[O-])=C6CC(=O)[O-])[C@@H](CCC(=O)[O-])[C@]4(C)CC(=O)[O-])[C@@H](CCC(=O)[O-])[C@]2(C)CC(=O)[O-]
- S-adenosyl-L-methionine [S-adenosyl-L-methionine zwitterion]: CHEBI:59789; formula C15H23N6O5S, charge 1; SMILES C[S+](CC[C@H]([NH3+])C(=O)[O-])C[C@H]1O[C@@H](n2cnc3c(N)ncnc32)[C@H](O)[C@@H]1O
- H(+) [hydron]: CHEBI:15378; formula H, charge 1; SMILES [H+]
Right side:
- Co(II)-factor IV [cobalt(II)-factor IV(6−)]: CHEBI:85471; formula C44H42CoN4O16, charge -6; SMILES CC1OC(=O)C[C@@]2(C)[C@H](CCC(=O)[O-])C3=CC4=[N+]5C(=CC6=[N+]7C(=CC8=[N+]9C(=C(CC(=O)[O-])[C@@]8(C)CCC(=O)[O-])C12N3[Co-2]795)C(CCC(=O)[O-])=C6CC(=O)[O-])[C@@H](CCC(=O)[O-])[C@]4(C)CC(=O)[O-]
- S-adenosyl-L-homocysteine [S-adenosyl-L-homocysteine zwitterion]: CHEBI:57856; formula C14H20N6O5S, charge 0; SMILES Nc1ncnc2c1ncn2[C@@H]1O[C@H](CSCC[C@H]([NH3+])C(=O)[O-])[C@@H](O)[C@H]1O
Reaction SMILES (left to right): CC1=C2/[N+]3=C(/C=C4\N5/C(=C\C6=[N+]7/C(=C\C8=C(CCC(=O)[O-])C(CC(=O)[O-])=C1N8[Co-2]573)C(CCC(=O)[O-])=C6CC(=O)[O-])[C@@H](CCC(=O)[O-])[C@]4(C)CC(=O)[O-])[C@@H](CCC(=O)[O-])[C@]2(C)CC(=O)[O-].C[S+](CC[C@H]([NH3+])C(=O)[O-])C[C@H]1O[C@@H](N2C=NC3=C2N=CN=C3N)[C@H](O)[C@@H]1O.[H+]>>CC1OC(=O)C[C@@]2(C)[C@H](CCC(=O)[O-])/C3=C/C4=[N+]5C(=CC6=[N+]7/C(=C\C8=[N+]9C(=C(CC(=O)[O-])[C@@]8(C)CCC(=O)[O-])C12N3[Co-2]957)C(CCC(=O)[O-])=C6CC(=O)[O-])[C@@H](CCC(=O)[O-])[C@]4(C)CC(=O)[O-].NC1=NC=NC2=C1N=CN2[C@@H]1O[C@H](CSCC[C@H]([NH3+])C(=O)[O-])[C@@H](O)[C@H]1O
Status: approved, chemically balanced.

Enzymes curated in Swiss-Prot (4 proteins, 4 organisms):
- Archaeoglobus fulgidus (strain ATCC 49558 / DSM 4304 / JCM 9628 / NBRC 100126 / VC-16): cbiHC, Cobalamin biosynthesis protein CbiHC (O29534)
- Methanocaldococcus jannaschii (strain ATCC 43067 / DSM 2661 / JAL-1 / JCM 10045 / NBRC 100440) (Methanococcus jannaschii): cbiH, Probable cobalt-factor III C(17)-methyltransferase (Q58223)
- Methanothermobacter thermautotrophicus (strain ATCC 29096 / DSM 1053 / JCM 10044 / NBRC 100330 / Delta H) (Methanobacterium thermoautotrophicum): cbiH, Probable cobalt-factor III C(17)-methyltransferase (O27454)
- Salmonella typhimurium (strain LT2 / SGSC1412 / ATCC 700720): cbiH, Probable cobalt-factor III C(17)-methyltransferase (Q05590)

Literature: PMID:16198574
